Epithelioid and spindle cell nevus
Organism: Homo sapiens
Source: DisGeNet, disease

Members (3):
1. BAP1, HRAS, NRAS